Organism: Homo sapiens

Regulation collected from pathway and interaction resources:
TRIM4 (E3 ubiquitin-protein ligase TRIM4) inhibits [this gene product] [SIGNOR; PMID 35637527]
AR (Androgen receptor) regulates transcription of [this gene product] [HTRIdb; PMID 20610535]
Binding partners, no direction known: RTN4 [HINT, IntAct; PMID 33961781, 35271311]

Intercellular roles and location: intracellular, plasma membrane, transmembrane

Target: RTN2
Identifier: O75298
Protein name: Reticulon-2